Pon3, paraoxonase 3 (Rattus norvegicus)

Lipid-related gene in the LIPID MAPS Proteome Database (LMP013345). Gene ID 312086. UniProt Q68FP2.

Map Location: 4q13
EC Number: 3.1.1.2
Summary: microsomal paraoxonase that has esterase activity on a broad range of substrates [RGD, Feb 2006]
KEGG pathways: Metabolic pathways
GO function: 3,4-dihydrocoumarin hydrolase activity (IDA); aryldialkylphosphatase activity (IEA); arylesterase activity (IDA); dihydrocoumarin hydrolase activity (IDA); metal ion binding (IEA)
GO process: coumarin catabolic process (IDA); phenylacetate catabolic process (IDA)
GO component: extracellular space (IMP); extracellular vesicular exosome (IEA); intracellular membrane-bounded organelle (IDA)
Domains: Arylesterase; Paraoxonase2; Six-bladed beta-propeller, TolB-like